NPY5R: pathway-derived functional interactions
Reactome functional interaction network. Organism: Homo sapiens.

NPY5R is functionally linked, without direction, to [same complex, shared input] GNAI1, GNAI2, GNAI3, GNAT3, GNB1, GNG2, NPY, PPY, PYY.
NPY5R is inhibited by (-) [inhibition] GPSM1, GPSM3.